DHX30
Organism: Homo sapiens
Identifier: Q7L2E3
Protein name: ATP-dependent RNA helicase DHX30

Regulation collected from pathway and interaction resources:
1. MYC (Myc proto-oncogene protein) activates DHX30 [SPIKE; PMID 17093053]
2. Signalling regulators without a cited paper, each acts on DHX30: ATM [SPIKE]
3. AR (Androgen receptor) regulates transcription of DHX30 [HTRIdb; PMID 20610535]
4. Binding partners, no direction known: CDK9 [HPRD, Lit-BM-17, SPIKE; PMID 17255935]; EIF2AK2 [HINT, InnateDB, IntAct; PMID 21903422, 32707033]; HDAC1 [HPRD, SPIKE; PMID 17255935]; HDAC3 [HPRD, SPIKE; PMID 17255935]; MYBBP1A [HINT, HPRD, SPIKE; PMID 17255935, 33961781]; NCOR1 [HPRD, SPIKE; PMID 17255935]; NR2E3 [HPRD, Lit-BM-17, SPIKE; PMID 17255935]; RBBP4 [HPRD, SPIKE; PMID 17255935]; RBBP7 [HPRD, SPIKE; PMID 17255935]; RBL1 [HPRD, Lit-BM-17, SPIKE; PMID 17255935]; SIN3A [HPRD, SPIKE; PMID 17255935]; SKIL [HPRD, SPIKE; PMID 15231748]; TBL3 [HPRD, Lit-BM-17, SPIKE; PMID 17255935]; UBC [DOMINO, SPIKE; PMID 17255935]

Intercellular roles and location: intracellular, transmembrane